Malate transporter/Dicarboxylate translocator in Arabidopsis thaliana
Subsystem of OptFlux repository model AraGEM, a genome-scale metabolic model of Arabidopsis thaliana. It holds 2 reactions and 2 genes.

- (S)-Malate_c [cytosol] <-> (S)-Malate_m [mitochondrion]. TCM2, encoded by DiT1.
- (S)-Malate_c [cytosol] <-> (S)-Malate_x [peroxisome]. TCX6, encoded by ALMT9.